# Zur regulon

Organism: Brevibacterium linens BL2
Source: RegPrecise 3
Regulator type: Transcription factor
Regulation mode: repressor
Size: 7 genes in 5 operons
Method: comparative genomics reconstruction; positions are relative to the first gene's start codon

Regulated operons:
Operon zur
  Site: TAATGGTAACGTTTTTCATTA at -94 (score 5.7)
  zur (BlinB01002696): Zinc uptake regulation protein Zur
Operon yciC4
  Site: TAATGAAAAACGTTACCATTA at -60 (score 5.7)
  yciC4 (BlinB01002695): Putative metal chaperone, involved in Zn homeostasis, GTPase of COG0523 family
Operon yciC2
  Site: TATTGAGAACGAGTATTATTA at -56 (score 4.8)
  yciC2 (BlinB01002697): Putative metal chaperone, involved in Zn homeostasis, GTPase of COG0523 family
Operon SCO00474-znuA2-SCO0472
  Site: CAATGAGAACCATTATCAATA at -31 (score 5.4)
  SCO00474 (BlinB01002691): WD40/YVTN repeat-like-containing domain
  znuA2 (BlinB01002690): Zinc ABC transporter, periplasmic-binding protein ZnuA
  SCO0472 (BlinB01002689): WD40/YVTN repeat-like-containing domain
Operon znuB2
  Site: TAACAATAATGGTTATCATCA at -25 (score 4.7)
  znuB2 (BlinB01002692): Zinc ABC transporter, inner membrane permease protein ZnuB

Biological process: Zinc homeostasis
Effector: Zinc ion, (Zn2+)
Regulator family: FUR
Regulator locus tag: BlinB01002696
Regulog: Zur - Actinobacteria
